Curated chemical-gene interactions, Comparative Toxicogenomics Database
Organism: Mus musculus

Interactions in context:
- the compound inhibits the reaction [1-nitropyrene results in increased stability of CYP1A1 mRNA] (PMID 19961161)

Compound: triciribine (MeSH C023764)
